spp1 (ZFIN:ZDB-GENE-050706-97)
GO-CAM causal activity model. Organism: Danio rerio.

Annotated activities:
- spp1 acts causally upstream of or within bone development [mutant phenotype: PMID 24402279]